MNXR149687: reaction in the MetaNetX namespace

Reaction: 3-hydroxyphenylacetate = 2-phenylacetate
Not balanced or not checked.
Compounds:
- 3-hydroxyphenylacetate (MNXM1363626; chebi:58149), C8H7O3, charge -1, SMILES O=C([O-])CC1=CC(O)=CC=C1
- 2-phenylacetate (MNXM737265; chebi:18401), C8H7O2, charge -1, SMILES O=C([O-])CC1=CC=CC=C1

The same reaction in each source database:
- KEGG R06791: Phenylacetic acid <=> 3-Hydroxyphenylacetate
- ModelSEED rxn39773: Phenylacetic acid = 3-Hydroxyphenylacetate
